A human signalling or metabolic network element (an asterisk marks a variant)

## Definition
IL1 -> IL1R -> MYD88 -> IRAK1/4 -> TRAF6 -> TAB1/2/3 -> TAK1 -> MKK3/6 -> MAPK14 -> MK2 -| TTP

## Steps
1. IL1 (IL1A, IL1B) activates IL1R (IL1R1+IL1RAP).
2. IL1R activates MYD88.
3. MYD88 activates IRAK1/4 (IRAK1, IRAK4).
4. IRAK1/4 activates TRAF6.
5. TRAF6 activates TAB1/2/3 (TAB1, TAB2, TAB3).
6. TAB1/2/3 activates TAK1 (MAP3K7).
7. TAK1 activates MKK3/6 (MAP2K3, MAP2K6).
8. MKK3/6 activates MAPK14.
9. MAPK14 activates MK2 (MAPKAPK2).
10. MK2 inhibits TTP (ZFP36).

## Genes
IL1A; interleukin 1 alpha (GeneID 3552)
IL1B; interleukin 1 beta (GeneID 3553)
IL1R1; interleukin 1 receptor type 1 (GeneID 3554)
IL1RAP; interleukin 1 receptor accessory protein (GeneID 3556)
MYD88; myeloid differentiation primary response 88 (GeneID 4615)
IRAK1; interleukin 1 receptor associated kinase 1 (GeneID 3654)
IRAK4; interleukin 1 receptor associated kinase 4 (GeneID 51135)
TRAF6; TNF receptor associated factor 6 (GeneID 7189)
TAB1; TGF-beta activated kinase 1 (MAP3K7) binding protein 1 (GeneID 10454)
TAB2; TGF-beta activated kinase 1/MAP3K7 binding protein 2 (GeneID 23118)
TAB3; TGF-beta activated kinase 1 and MAP3K7 binding protein 3 (GeneID 257397)
MAP3K7; mitogen-activated protein kinase kinase kinase 7 (GeneID 6885)
MAP2K3; mitogen-activated protein kinase kinase 3 (GeneID 5606)
MAP2K6; mitogen-activated protein kinase kinase 6 (GeneID 5608)
MAPK14; mitogen-activated protein kinase 14 (GeneID 1432)
MAPKAPK2; mitogen-activated protein kinase-activated protein kinase 2 (GeneID 9261)
ZFP36; ZFP36 ring finger protein (GeneID 7538)

Name of this network: IL1-IL1R-p38 signaling pathway
KEGG network element N00186, Homo sapiens
Type: Reference

## Network maps
MAPK signaling (nt06526)
Other MAPK signaling (cancer) (nt06211)
Kaposi sarcoma-associated herpesvirus (KSHV) (nt06164)

## Pathways
MAPK signaling pathway (hsa04010)

## References
Kulawik A et al. IL-1beta-induced and p38MAPK-dependent activation of the mitogen-activated protein kinase-activated protein kinase 2 (MK2) in hepatocytes: Signal transduction with robust and concentration-independent signal amplification. J Biol Chem 292:6291-6302 (2017) doi:10.1074/jbc.M117.775023
Winzen R et al. Functional analysis of KSRP interaction with the AU-rich element of interleukin-8 and identification of inflammatory mRNA targets. Mol Cell Biol 27:8388-400 (2007) doi:10.1128/MCB.01493-07
Gaestel M et al. Targeting innate immunity protein kinase signalling in inflammation. Nat Rev Drug Discov 8:480-99 (2009) doi:10.1038/nrd2829
de Nadal E et al. Controlling gene expression in response to stress. Nat Rev Genet 12:833-45 (2011) doi:10.1038/nrg3055
Thapar R and Denmon AP. Signaling pathways that control mRNA turnover. Cell Signal 25:1699-710 (2013) doi:10.1016/j.cellsig.2013.03.026
